Organism: Escherichia coli str. K-12 substr. MG1655
Source: Abasy Atlas

Activated targets (31):
- napA (b2206), large subunit of periplasmic nitrate reductase, molybdoprotein: strong evidence
- moaE (b0785), molybdopterin synthase large subunit: strong evidence
- moaD (b0784), molybdopterin synthase small subunit: strong evidence
- moaC (b0783), MoaC monomer: strong evidence
- moaB (b0782), MoaB protein: strong evidence
- moaA (b0781), molybdopterin biosynthesis protein A: strong evidence
- napG (b2205), ferredoxin-type protein: strong evidence
- narL (b1221), NarL: strong evidence
- napD (b2207), signal peptide-binding chaperone for NapA: strong evidence
- napC (b2202), periplasmic nitrate reductase, cytochrome c protein: strong evidence
- napB (b2203), subunit of periplasmic nitrate reductase, cytochrome c550 protein: strong evidence
- napH (b2204), ferredoxin-type protein: strong evidence
- dsbE (b2195), thiol:disulfide oxidoreductase CcmG: strong evidence
- ccmE (b2197), membrane anchored periplasmic heme chaperone CcmE: strong evidence
- ccmD (b2198), protoheme IX ABC transporter - membrane subunit CcmD: strong evidence
- ccmF (b2196), cytochrome c-type biogenesis protein: strong evidence
- ccmA (b2201), protoheme IX ABC transporter - ATP binding subunit: strong evidence
- ccmC (b2199), protoheme IX ABC transporter - membrane subunit CcmC: strong evidence
- ccmB (b2200), protoheme IX ABC transporter - membrane subunit CcmB: strong evidence
- hycD (b2722), hydrogenase 3, membrane subunit: strong evidence
- hycE (b2721), hydrogenase 3, large subunit: strong evidence
- hycF (b2720), formate hydrogenlyase complex iron-sulfur protein: strong evidence
- hycG (b2719), hydrogenase 3 and formate hydrogenlyase complex, HycG subunit: strong evidence
- hycA (b2725), regulator of the transcriptional regulator FhlA: strong evidence
- hycB (b2724), hydrogenase 3, Fe-S subunit: strong evidence
- napF (b2208), ferredoxin-type protein: strong evidence
- narX (b1222), NarX: strong evidence
- hycC (b2723), hydrogenase 3, membrane subunit: strong evidence
- hycH (b2718), protein required for maturation of hydrogenase 3: strong evidence
- hycI (b2717), hydrogenase 3 maturation protease: strong evidence
- ccmH (b2194), CcmH: strong evidence

Repressed targets (15):
- dmsB (b0895), dimethyl sulfoxide reductase, chain B: strong evidence
- dmsC (b0896), dimethyl sulfoxide reductase, chain C: strong evidence
- deoA (b4382), DeoA: strong evidence
- deoB (b4383), phosphopentomutase: strong evidence
- deoC (b4381), deoxyribose-phosphate aldolase: strong evidence
- deoD (b4384), purine nucleoside phosphorylase: strong evidence
- dmsA (b0894), dimethyl sulfoxide reductase, chain A: strong evidence
- oppA (b1243), peptide ABC transporter - periplasmic binding protein: strong evidence
- modA (b0763), molybdate ABC transporter - periplasmic binding protein: strong evidence
- oppC (b1245), murein tripeptide ABC transporter / peptide ABC transporter - putative membrane subunit: strong evidence
- modC (b0765), molybdate ABC transporter - ATP binding subunit: strong evidence
- oppD (b1246), murein tripeptide ABC transporter / peptide ABC transporter - putative ATP binding subunit: strong evidence
- oppF (b1247), murein tripeptide ABC transporter / peptide ABC transporter - putative ATP binding subunit: strong evidence
- oppB (b1244), murein tripeptide ABC transporter / peptide ABC transporter - putative membrane subunit: strong evidence
- modB (b0764), molybdate ABC transporter - membrane subunit: strong evidence

Regulon: modE regulon
Regulator gene: b0761, DNA-binding transcriptional dual regulator ModE
